Phosphorylcholine
Homo sapiens, Comparative Toxicogenomics Database, MeSH D010767

Phosphorylcholine analog results in increased expression of mRNA:
- MMP1, TIMP1, TNF (PMID 15878362)

Phosphorylcholine results in increased activity of protein:
- HSF1 (PMID 34170685)

Interactions in context:
- DEK protein results in decreased chemical synthesis of Phosphorylcholine (PMID 28558019)
- [Cerulenin results in decreased activity of FASN protein] which results in decreased abundance of Phosphorylcholine (PMID 18723500)
- [Orlistat results in decreased activity of FASN protein] which results in decreased abundance of Phosphorylcholine (PMID 18723500)
- Genistein inhibits the reaction [Phosphorylcholine analog results in increased expression of MMP1 mRNA] (PMID 15878362)
- herbimycin inhibits the reaction [Phosphorylcholine analog results in increased expression of MMP1 mRNA] (PMID 15878362)
- Genistein inhibits the reaction [Phosphorylcholine analog results in increased expression of TIMP1 mRNA] (PMID 15878362)
- herbimycin inhibits the reaction [Phosphorylcholine analog results in increased expression of TIMP1 mRNA] (PMID 15878362)

Effects on cell and tissue processes:
- [Calcitriol results in increased cell differentiation] which affects the abundance of Phosphorylcholine, in HL-60 Cells (PMID 2808413)
- Liraglutide promotes the reaction [[Pyruvaldehyde affects cellular metabolic process] which results in increased abundance of Phosphorylcholine], in Neural Stem Cells, Cell Line, Tumor (PMID 35985417)
- [Pyruvaldehyde affects cellular metabolic process] which results in increased abundance of Phosphorylcholine, in Neural Stem Cells, Cell Line, Tumor (PMID 35985417)
- [geraniol affects choline metabolic process] which results in increased chemical synthesis of Phosphorylcholine, in Hep G2 Cells (PMID 23668785)
- [Isoniazid affects choline metabolic process] which results in decreased abundance of Phosphorylcholine, in Hep G2 Cells (PMID 40015660)
- [epigallocatechin gallate affects regulation of cellular metabolic process] which results in decreased abundance of Phosphorylcholine, in HT29 Cells (PMID 32512070)
